Organism: Desulfitobacterium hafniense (strain Y51)

Sub-pathway: L-tryptophan from chorismate
Step 2 of 5: Anthranilate phosphoribosyltransferase, gene trpD (DSY3199), UniProt Q24SK4, EC 2.4.2.18
  N-(5-phospho-beta-D-ribosyl)anthranilate + diphosphate = 5-phospho-alpha-D-ribose 1-diphosphate + anthranilate [RHEA:11768]
  Cofactors: Mg(2+)
  Function: Catalyzes the transfer of the phosphoribosyl group of 5-phosphorylribose-1-pyrophosphate (PRPP) to anthranilate to yield N-(5'-phosphoribosyl)-anthranilate (PRA).
  Evidence for the pathway: by sequence model
Step 3 of 5: N-(5'-phosphoribosyl)anthranilate isomerase, gene trpF (DSY3198), UniProt Q24SK5, EC 5.3.1.24
  N-(5-phospho-beta-D-ribosyl)anthranilate = 1-(2-carboxyphenylamino)-1-deoxy-D-ribulose 5-phosphate [RHEA:21540]
  Evidence for the pathway: by sequence model

Pathway: L-tryptophan biosynthesis (amino-acid biosynthesis) in Desulfitobacterium hafniense (strain Y51).
